Dynamic interplay of post-translational modifications and regulatory network of YAP1 protein stability
YAP1 in control: how RNA networks and protein modifications shape its function and therapeutic targetability. Jin Li, et al. Mol Cancer. 2026;25(NA). PMC13169595, F4

Dynamic interplay of post-translational modifications and regulatory network of YAP1 protein stability. YAP1 stability, subcellular distribution, and transcriptional activity are coordinately controlled through interactions among phosphorylation, ubiquitination, acetylation, SUMOylation, and O-GlcNAcylation in conjunction with Hippo pathway signaling, thereby influencing proliferation, migration, invasion, and tumorigenesis. Key crosstalk mechanisms include the following: at the phosphorylation–ubiquitination interface, SDCBP competitively associates with YAP1, disrupting CK1–YAP1 interaction, inhibiting YAP1 phosphorylation, and preventing β-TrCP binding to phosphorylated YAP1, ultimately reducing ubiquitination and increasing YAP1 protein abundance. At the ubiquitination–acetylation level, PXR interacts with YAP1 and promotes Sirt2-mediated deacetylation, suppressing K48-linked degradative ubiquitination while enhancing K63-linked stabilizing polyubiquitination, thereby strengthening YAP1–TEAD nuclear association. At the phosphorylation–SUMOylation level, CBX4 binds YAP1 and mediates SUMOylation at K97/K280, which competitively inhibits LATS-dependent phosphorylation and promotes nuclear localization. At the ubiquitination–SUMOylation interface, elevated SENP3 catalyzes YAP1 deSUMOylation, facilitating ubiquitin-dependent degradation. At the phosphorylation–O-GlcNAcylation level, UDP-GlcNAc–activated OGT associates with YAP1 and catalyzes O-GlcNAcylation at Thr241, thereby antagonizing LATS1-mediated phosphorylation and enhancing nuclear accumulation. At the ubiquitination–O-GlcNAcylation level, OGT-mediated O-GlcNAcylation at Thr83 promotes recruitment of the deubiquitinase EIF3H to glycosylated YAP1, resulting in removal of ubiquitin chains and stabilization of the YAP1 protein. Created by Figdraw

Text mining of the figure suggests these Homo sapiens genes: YAP1, SDCBP, CBX4, SIRT2, OGT, LATS1, SENP3, EIF3H
